MNXR181609: alcohol dehydrogenase [NAD(P)+]

Reaction: NADH (MNXM10) + H(+) (MNXM1) + isopimara-7,15-dienal (MNXM734844) = Palustradienol (MNXM7621) + NAD(+) (MNXM8)
Mass and charge balanced.
Compounds:
- NADH (MNXM10; chebi:57945), C21H27N7O14P2, charge -2, SMILES NC(=O)C1=CN([C@@H]2O[C@H](COP(=O)([O-])OP(=O)([O-])OC[C@H]3O[C@@H](N4C=NC5=C4N=CN=C5N)[C@H](O)[C@@H]3O)[C@@H](O)[C@H]2O)C=CC1
- H(+) (MNXM1; mnx:PROTON), H, charge 1, SMILES [H+]
- isopimara-7,15-dienal (MNXM734844; chebi:52485), C20H30O, charge 0, SMILES C=C[C@@]1(C)CC[C@H]2C(=CC[C@@H]3[C@]2(C)CCC[C@@]3(C)C=O)C1
- Palustradienol (MNXM7621; chebi:81594), C20H32O, charge 0, SMILES CC(C)C1=CC2=C(CC1)[C@@]1(C)CCC[C@@](C)(CO)[C@@H]1CC2
- NAD(+) (MNXM8; chebi:57540), C21H26N7O14P2, charge -1, SMILES NC(=O)C1=CC=C[N+]([C@@H]2O[C@H](COP(=O)([O-])OP(=O)([O-])OC[C@H]3O[C@@H](N4C=NC5=C4N=CN=C5N)[C@H](O)[C@@H]3O)[C@@H](O)[C@H]2O)=C1
EC numbers: 1.1.1.71 (alcohol dehydrogenase [NAD(P)(+)])

The same reaction in each source database:
- ModelSEED rxn36283 (alcohol dehydrogenase [NAD(P)+]; ALCOHOL-DEHYDROGENASE-NADP+-RXN.c.metaexp.CPD-8714_CPD-8728_NAD_NADH; alcohol dehydrogenase [NAD(P)]; alcohol:NAD(P)+ oxidoreductase; aldehyde reductase (NADPH/NADH); retinal reductase): NAD + Palustradienol = NADH + H+ + Isopimaradienal
